N-acetylmuramate degradation in Haemophilus influenzae (strain ATCC 51907 / DSM 11121 / KW20 / Rd)

Class: Amino-sugar metabolism

Member: N-acetylmuramic acid 6-phosphate etherase, gene murQ (HI_0754), UniProt P44862, EC 4.2.1.126
  N-acetyl-D-muramate 6-phosphate + H2O = N-acetyl-D-glucosamine 6-phosphate + (R)-lactate [RHEA:26410]
